Pathway: CDP-diacylglycerol biosynthesis
Organism: Pseudomonas syringae pv. syringae (strain B728a)

Class: Phospholipid metabolism

Sub-pathway: CDP-diacylglycerol from sn-glycerol 3-phosphate
Step 1 of 3: Glycerol-3-phosphate acyltransferase, gene plsB (Psyr_1328), UniProt Q4ZWU3, EC 2.3.1.15
  sn-glycerol 3-phosphate + an acyl-CoA = a 1-acyl-sn-glycero-3-phosphate + CoA [RHEA:15325]
  Location: Cell inner membrane; Peripheral membrane protein; Cytoplasmic side
  Evidence for the pathway: by sequence model
